# 2-AG signalling
Organism: Mus musculus
Source: CellChatDB v2

Ligand -> receptor pairs (+ joins subunits):
2AG (made or released through Dagla) -> Cnr1 (non-protein signaling; PMID 15115777)
2AG (made or released through Dagla) -> Cnr2 (non-protein signaling; PMID 15115778)
2AG (made or released through Dagla) -> Gpr55 (non-protein signaling; PMID 20298715)
2AG (made or released through Daglb) -> Cnr1 (non-protein signaling; PMID 15115777)
2AG (made or released through Daglb) -> Cnr2 (non-protein signaling; PMID 15115778)
2AG (made or released through Daglb) -> Gpr55 (non-protein signaling; PMID 20298715)

Ligand-side genes: Dagla (Diacylglycerol lipase-alpha); Daglb (Diacylglycerol lipase-beta)
Receptor genes: Cnr1 (Cannabinoid receptor 1); Cnr2 (Cannabinoid receptor 2); Gpr55 (G protein-coupled receptor 55)